Characterised fungal biosynthetic genes: (-)-sandaracopimaradiene (FunBGCs)

Organism: Apiospora sacchari Kumo-3

Genes, in cluster order
- AsCPS (BFD45308.1): terpene synthase AsCPS

References: PMID 38590534